Candidate Homo sapiens genes, from OCR of the figure and alias matching: UPP1, PGM2, TKT

Caption: The pathways and drugs that can target specific steps are outlined. Figure created using Biorender (https://biorender.com/)
Paper: Uridine as a hub in cancer metabolism and RNA biology. Kyoung-Min Choi, et al. Exp Mol Med. 2025 Aug;57(8). PMC12411634, F7
Pathway figure: Uridine catabolism can contribute to central carbon metabolism and the TCA cycle
